aromadedrin
Rattus norvegicus, Comparative Toxicogenomics Database, MeSH C080220

Interactions in context:
- aromadedrin inhibits the reaction [Dietary Fats results in decreased activity of CAT protein] (PMID 30372826)
- aromadedrin inhibits the reaction [Dietary Fats results in decreased expression of CPT1A mRNA] (PMID 30372826)
- aromadedrin inhibits the reaction [Dietary Fats results in decreased expression of UCP1 mRNA] (PMID 30372826)

Effects on cell and tissue processes:
- aromadedrin inhibits the reaction [Dietary Fats results in increased lipid oxidation], in Serum (PMID 30372826)
- aromadedrin inhibits the reaction [[Dietary Fats results in increased lipid oxidation] which results in increased abundance of Thiobarbituric Acid Reactive Substances], in Serum (PMID 30372826)
- aromadedrin inhibits the reaction [Dietary Fats results in increased negative regulation of superoxide dismutase activity], in Erythrocytes (PMID 30372826)
